MNXR205081: reaction in the MetaNetX namespace

Reaction: (9E)-myristelaidoyl-CoA(4-) + sn-glycerol 3-phosphate = 1-(9Z-Tetradecenoyl)-Glycero-3-Phosphate + CoA
Mass and charge balanced.
Compounds:
- (9E)-myristelaidoyl-CoA(4-) (MNXM1103804; chebi:234365), C35H56N7O17P3S, charge -4, SMILES CCCC/C=C/CCCCCCCC(=O)SCCNC(=O)CCNC(=O)[C@H](O)C(C)(C)COP(=O)([O-])OP(=O)([O-])OC[C@H]1O[C@@H](N2C=NC3=C2N=CN=C3N)[C@H](O)[C@@H]1OP(=O)([O-])[O-]
- sn-glycerol 3-phosphate (MNXM66; chebi:57597), C3H7O6P, charge -2, SMILES O=P([O-])([O-])OC[C@H](O)CO
- 1-(9Z-Tetradecenoyl)-Glycero-3-Phosphate (MNXM1560509; vmhM:M00471), C17H31O7P, charge -2, SMILES CCCC/C=C\CCCCCCCC(=O)OCC(O)COP(=O)([O-])[O-]
- CoA (MNXM727276; chebi:57287), C21H32N7O16P3S, charge -4, SMILES CC(C)(COP(=O)([O-])OP(=O)([O-])OC[C@H]1O[C@@H](N2C=NC3=C2N=CN=C3N)[C@H](O)[C@@H]1OP(=O)([O-])[O-])[C@@H](O)C(=O)NCCC(=O)NCCS

The same reaction in each source database:
- VMH HMR_0489: Glycerol 3-phosphate + 9E-Tetradecenoyl Coenzyme A => Coenzyme A + 1-(9Z-Tetradecenoyl)-Glycero-3-Phosphate
